dimethylbotryococcene (cpd24257) in ModelSEED biochemistry

formula C32H54, charge 0, mass 438.0; SMILES C=CC(C)(/C=C/C(C)CC/C=C(\C)CCC(C)C(=C)C)CC/C=C(\C)CCC(C)C(=C)C; InChIKey YIERDWVPDSIPLW-PTFXNVDKSA-N

Synonyms: 3,20-dimethyl-1,2,21,22-tetradehydro-2,3,20,21-tetrahydrobotryococcene

MetaCyc CPD-14262

Formed in:
- S-Adenosyl-L-methionine + showacene <=> S-Adenosyl-homocysteine + H+ + dimethylbotryococcene (rxn23541, EC 2.1.1.-)
- 2 S-Adenosyl-L-methionine + C30 botryococcene => 2 S-Adenosyl-homocysteine + 2 H+ + dimethylbotryococcene (rxn42390, EC 2.1.1.263)
- S-Adenosyl-L-methionine + 20-Methyl-21,22-didehydro-20,21-dihydrobotryococcene <=> S-Adenosyl-homocysteine + H+ + dimethylbotryococcene (rxn46881)
Consumed in:
- S-Adenosyl-L-methionine + dimethylbotryococcene <=> S-Adenosyl-homocysteine + H+ + C33 botryococcene (rxn23571)